Reaction catalysed:
- 2,2'-iminodipropanoate + NAD(+) + H2O = L-alanine + pyruvate + NADH + H(+)
Rhea reactions: 2,2'-iminodipropanoate + NAD(+) + H2O = L-alanine + pyruvate + NADH + H(+) (RHEA:17589)

This is EC 1.5.1.17, alanopine dehydrogenase.
Class: Oxidoreductases (EC 1.-.-.-) > Acting on the CH-NH group of donors (EC 1.5.-.-) > With NAD(+) or NADP(+) as acceptor (EC 1.5.1.-)
Comments:
- In the reverse reaction, L-alanine can be replaced by L-cysteine, L-serine, or L-threonine; glycine acts very slowly (cf. EC 1.5.1.22).
